Organisms with evidence: Solanum tuberosum, Arabidopsis thaliana
Source: PlantCyc 17.0

Reactions in order:
1. feruloyl-CoA + 16-hydroxypalmitate => coenzyme A + 16-feruloyloxypalmitate (EC 2.3.1.188)
   enzyme: omega-hydroxypalmitate O-feruloyl transferase [Arabidopsis thaliana], encoded by AT3G48720; evidence: PMID 22158675, 16289150. Note: DCF (Deficient in Cutin Ferulate) is a hydroxycinnamoyl transferase that plays a role in cutin biosynthesis. This cytosolic enzyme is a member of the large BAHD family of acyl-CoA-dependent acyl-transferases. Not surprisingly, its transcripts are expressed in the epidermal cells of aerial tissues where it participates in the production of aliphatic monomomers of the protective cuticle in Arabidopsis thaliana. Enzymatic activity and cell wall composition assays using dcf mutant plants suggests that the main function of this enzyme is to produce 16-feruloyloxypalmitate. The specificity of this enzyme was measured in vitro using purfied His-tagged DCF expressed in E.coli. The enzyme, using feruloyl-CoA, was most active on 16-hydroxypalmitate. It showed moderate activity with other ω-hydroxy fatty acids of comparable length, namely, 15-hydroxypentadecanoate and 17-hydroxy-hepadecanoic acid, however, these odd-numbered acids have not been observed in Arabidopsis thaliana cutin or suberin and are unlikely to be physiologically relevant. In addition, DCF showed little or no activity with longer chain (C20 and C22) and shorter chain (C12) ω-hydroxy fatty acids, as well as with other fatty acids, monolignols, and shikimic acid. Its activity with different hydroxycinnamate-CoA acyl donors demonstrated that DCF prefers sinapoyl-CoA to feruloyl-CoA, however, 16-feruloyloxypalmitate appears to be the most biologically relevant product in cutin. Aliphatic esters that contain p-coumarate have also been found in Arabidopsis cuticles, however, the low in vitro activity of DCF with 4-coumaroyl-CoA suggests that a different enzyme likely catalyzes the formation of these compounds in vivo. Interestingly, despite the 90% loss of ferulate from the leaves of dcf mutants, these plants appeared normal when evaluated for several cutin-related phenotypes including cuticle permeability, response to bacterial or necrotrophic fungal pathogens, and susceptibility to herbivore feeding, leaving open the question of how DCF may contribute to growth, development, abiotic stress tolerance, and defense in Arabidopsis.
   enzyme: 16-hydroxypalmitate O-feruloyl ltransferase [Nicotiana tabacum], gene not recorded. Note: This enzyme, which transfers hydroxycinnamic acids from hydroxycinnamoyl-CoA thioesters to several hydroxylated fatty acid derivatives, was isolated from tobacco. The enzyme was purified 300-fold and characterized. It seems to be a monomer of 55 kDa. While it can accept several substrates (see below), it has a marked specificity for 16-hydroxypalmitate and feruloyl-CoA. It is similar to an enzyme characterized in wound-healing potato tuber discs.
   enzyme: ω-hydroxypalmitate O-feruloyl transferase [Arabidopsis thaliana], encoded by AT5G41040; evidence: PMID 19846769, 19759341. Note: RWP1 (Reduced levels of Wall-bound Phenolics 1) is a hydroxycinnamoyl transferase that plays a role in suberin biosynthesis. It has also been called HHT (Hydroxycinnamoyl- CoA:ω-hydroxyacid O-Hydroxycinnamoyltransferase) and ASFT (Aliphatic Suberin Feruloyl-Transferase) based on its activity. This enzyme is a member of the large BAHD family of acyl-CoA-dependent acyl-transferases. Enzymatic activity and root and seed suberin composition assays using rwp1 mutant plants suggest that the main function of this enzyme is to produce the 16-feruloyloxypalmitate component of aromatic suberin. The likely function of this enzyme in suberin biosynthesis is further supported by the evidence that its transcripts are expressed in suberized portions of the plant. The specificity of this enzyme was measured in vitro using purfied His-tagged RWP1/HHT/ASFT expressed in E.coli. The enzyme, using feruloyl-CoA, was most active on 16-hydroxypalmitate, but also showed a low level of actitivity against a few primary alcohols, including 1-heptanol and 1-octanol. In addition, its activity with different hydroxycinnamate-CoA acyl donors demonstrated that RWP1/HHT/ASFT prefers feruloyl-CoA, but it can also use 4-coumaroyl-CoA with a four-fold reduction in activity. This latter activity may not be biologically relevant because rwp1 mutants do not show an altered level of p-coumarate in their suberin. Plants with a mutation in RWP1/HHT/ASFT show increased permeability to salt in their roots and seed coats, consistent with their loss of suberin's protective features. Consequently, the mutant seeds are more sensitive to salt during germination.

Genes (2): AT3G48720, AT5G41040

This is the pathway esterified suberin biosynthesis

Identifier: PWY-7120
Pathway class: Metabolic Clusters; Plant Cell Structures
Linked pathways: 16-hydroxypalmitate -> suberin monomers biosynthesis
Expected taxonomic range: Tracheophyta
References: PMID 19759341, 19846769, 17259262

Summary:
Suberin is a polymeric plant cell wall constituent mainly found in the epidermal tissues of underground plant parts. Suberin consists of two domains, a polyaromatic and a polyaliphatic domain. The polyaromatics are predominately located within the primary cell wall, and the polyaliphatics are located between the primary cell wall and the plasmalemma. The two domains are supposed to be cross-linked. Esterification of the different aliphatic monomers to the aromatic components and glycerol may be an important means of achieving the cross-linking that is required to form a protective hydrophobic polymeric matrix [PMID 19846769].
